beta-D-glucoside glucohydrolase
KEGG reaction R10040

## Equation
Linamarin + H2O <=> Acetone cyanohydrin + beta-D-Glucose

## Compounds
  H2O (C00001, H2O)
  beta-D-Glucose (C00221, C6H12O6)
  Linamarin (C01594, C10H17NO6)
  Acetone cyanohydrin (C02659, C4H7NO)

## Substrate-product pairs
  Linamarin / Acetone cyanohydrin (RC00262)
  beta-D-Glucose / Linamarin (RC01248)

## Pathways
  Cyanoamino acid metabolism (map00460)
  Metabolic pathways (map01100)

## Enzymes
  beta-glucosidase (EC 3.2.1.21)

## Orthologs
  beta-glucosidase (K01188): Arabidopsis BGLU11, BGLU40, BGLU1, BGLU4, BGLU5, BGLU6, BGLU21, BGLU22, ATA27, BGLU14, BGLU33, BGLU15, BGLU28, BGLU29, BGLU17, PEN2, BGLU25, PYK10, BGLU19, AT3G47050, BGLU27, BGLU16, DIN2, BGLU7, BGLU8, BGLU3, BGLU9, BGLU10, BGLU2, BGLU31, BGLU32, BGLU24, BGLU42, BGLU12, BGLU13, BGLU41
  beta-glucosidase (bglX, K05349): Arabidopsis AT3G47000, AT3G47010, AT3G47040, AT5G04885, AT5G20940, AT5G20950; E. coli bglX
  beta-glucosidase (bglB, K05350): human GBA3; Arabidopsis BGLU45, BGLU46, BGLU43, BGLU44, BGLU47
